CCS1 (SGD:S000004641)
Organism: Saccharomyces cerevisiae S288C
Type: Gene Ontology causal activity model

Annotated activities:
- CCS1 acts in copper ion transport [mutant phenotype: PMID 9295278]
- CCS1 has superoxide dismutase copper chaperone activity [genetic interaction, mutant phenotype: PMID 9295278]
Other statements:
- CCS1 (located in cytosol) [direct assay: PMID 9295278]
- CCS1 (located in mitochondrial intermembrane space) [direct assay: PMID 11500508]
- CCS1 (located in mitochondrion) [high throughput direct assay: PMID 24769239]
- CCS1 (located in nucleus) [direct assay: PMID 18977757]